Organism: Homo sapiens
Source: DisGeNet, disease

Members (2):
1. FAS, OXT

Category: Taste Disorder, Primary, Sweet